Organism: Phocaeicola vulgatus (strain ATCC 8482 / DSM 1447 / JCM 5826 / CCUG 4940 / NBRC 14291 / NCTC 11154) (Bacteroides vulgatus)

Sub-pathway: alpha-ribazole from 5,6-dimethylbenzimidazole
Step 1 of 2: Nicotinate-nucleotide--dimethylbenzimidazole phosphoribosyltransferase, gene cobT (BVU_3150), UniProt A6L518, EC 2.4.2.21
  5,6-dimethylbenzimidazole + nicotinate beta-D-ribonucleotide = alpha-ribazole 5'-phosphate + nicotinate + H(+) [RHEA:11196]
  Function: Catalyzes the synthesis of alpha-ribazole-5'-phosphate from nicotinate mononucleotide (NAMN) and 5,6-dimethylbenzimidazole (DMB).
  Evidence for the pathway: by sequence model

Pathway: alpha-ribazole biosynthesis (nucleoside biosynthesis) in Phocaeicola vulgatus (strain ATCC 8482 / DSM 1447 / JCM 5826 / CCUG 4940 / NBRC 14291 / NCTC 11154) (Bacteroides vulgatus).
